hsa-miR-6772-3p
Homo sapiens, miRTarBase

Content: experimentally tested microRNA to target interactions; genes are those of the organism named

Weak evidence from HITS-CLIP, PMID 19536157 (10):
NQO2, SLC5A12, TNPO2, HMGCLL1, AMOTL2, MN1, NOAZFP, UTP15, TMEM78, MIA3

Weak evidence from HITS-CLIP, PMID 23313552 (4):
FANCM, SLC2A1, RREB1, WNK1

Weak evidence from HITS-CLIP, PMID 23824327 (16):
- PTBP3 (polypyrimidine tract binding protein 3)
- ZNF362 (zinc finger protein 362)
- CD300E (CD300e molecule)
- PRKCD (protein kinase C delta)
- SRRM4 (serine/arginine repetitive matrix 4)
- SELENON (selenoprotein N)
- POFUT1 (protein O-fucosyltransferase 1)
- FAM117B (family with sequence similarity 117 member B)
- NAGS (N-acetylglutamate synthase)
- ATP6AP1L (ATPase H+ transporting accessory protein 1 like (pseudogene))
- LRRC3C (leucine rich repeat containing 3C)
- ZBTB22 (zinc finger and BTB domain containing 22)
- CATSPER4 (cation channel sperm associated 4)
- CTNS (cystinosin, lysosomal cystine transporter)
- SEMA3G (semaphorin 3G)
- HTR1F (5-hydroxytryptamine receptor 1F)

Weak evidence from HITS-CLIP, PMID 27418678 (2):
- NCOA1 (nuclear receptor coactivator 1)
- SET (SET nuclear proto-oncogene)

Weak evidence from HITS-CLIP, PMID 28735896 (1):
- SLX4 (SLX4 structure-specific endonuclease subunit)

Weak evidence from PAR-CLIP, PMID 20371350 (1):
- ZNF846 (zinc finger protein 846)

Weak evidence from PAR-CLIP, PMID 21572407 (2):
- RNF157 (ring finger protein 157)
- TMA16 (translation machinery associated 16 homolog)

Weak evidence from PAR-CLIP, PMID 22012620 (3):
- CCND2 (cyclin D2)
- PLEKHO1 (pleckstrin homology domain containing O1)
- TMEM119 (transmembrane protein 119)

Weak evidence from PAR-CLIP, PMID 22291592 (1):
DGCR6L

Weak evidence from PAR-CLIP, PMID 23446348 (3):
CREBRF, LY6K, ZNRF2

Weak evidence from PAR-CLIP, PMID 23592263 (4):
CSNK1E, EFHD2, MSN, PGAM4

Weak evidence from PAR-CLIP, PMID 26701625 (5):
- CAPN5 (calpain 5)
- CSNK1D (casein kinase 1 delta)
- HMX1 (H6 family homeobox 1)
- PGAM1 (phosphoglycerate mutase 1)
- POLL (DNA polymerase lambda)

Weak evidence from PAR-CLIP, PMID 27292025 (3):
PRRC2C RPL41 TBC1D14
